MKLN1: pathway-derived functional interactions
Reactome functional interaction network. Organism: Homo sapiens.

- MKLN1 acts on [catalysis] LDHA, PKM, RPS27A, UBA52, UBB, UBC.
- MKLN1 is functionally linked, without direction, to [same complex] ARMC8, GID4, GID8, MAEA, RANBP9, RMND5A, RMND5B, WDR26.